MNXR195696: reaction in the MetaNetX namespace

Reaction: 4-coumarate (MNXM1370020) + H(+) (MNXM1) = CO2 (MNXM13) + 4-vinylphenol (MNXM6890)
Mass and charge balanced.
Compounds:
- 4-coumarate (MNXM1370020; chebi:32373), C9H7O3, charge -1, SMILES O=C([O-])C=CC1=CC=C(O)C=C1
- H(+) (MNXM1; mnx:PROTON), H, charge 1, SMILES [H+]
- CO2 (MNXM13; chebi:16526), CO2, charge 0, SMILES O=C=O
- 4-vinylphenol (MNXM6890; chebi:1883), C8H8O, charge 0, SMILES C=CC1=CC=C(O)C=C1
EC numbers: 4.1.1

The same reaction in each source database:
- SABIO-RK 2808: 4-Coumarate = CO2 + 4-Hydroxystyrene
